Relations of Homo sapiens TEPSIN in Comparative Toxicogenomics Database, through Pathway Commons

TEPSIN is affected by 2,2',5,5'-tetrachlorobiphenyl [PMID 36804509]; FR900359 [PMID 37730182]; N(alpha)-methyl-L-tryptophan [PMID 31054353]; alpha phellandrene [PMID 25075043]; aristolochic acid A [PMID 33212167]; caffeine [PMID 35688186]; ethyl methanesulfonate [PMID 23649840]; formaldehyde [PMID 23649840]; iron dichloride [PMID 35984750]; menadione [PMID 20044591]; methyl methanesulfonate [PMID 23649840]; naphthoquinone [PMID 23811387]; ozone [PMID 35430440]; triclosan [PMID 30510588]; valproic acid [PMID 25979313, 29154799]; vorinostat [PMID 27188386].